Pathway figure: Representation of the ERBB signalling pathway based on KEGG annotations
Paper: X-ray crystal structure and in silico investigation of Tetrabromo thia-bridged diquinoline including anticancer mechanisms via target prediction and molecular docking. Solhe F. Alshahateet, et al. Sci Rep. 2026;16(NA). PMC13100163, F8
Text mining of the figure suggests these Homo sapiens genes: EGF, AR, BTC, CBL, SHE, GRB2, JUN, CRK, MTOR, BAD

Caption: Representation of the ERBB signalling pathway based on KEGG annotations. Red-highlighted nodes correspond to predicted targets of compound 3. The pathway depicts activation of ERBB family receptors (EGFR, ERBB2, ERBB3, ERBB4) and their downstream effectors, including Grb2/Sos–Ras–Raf–MEK–ERK and PI3K–Akt–mTOR axes. These signalling modules contribute to biological processes relevant to tumour development, including cell survival, motility, adhesion, angiogenesis, and differentiation31–34
